# ZNF280D
Organism: Homo sapiens
Identifier: Q6N043
Protein name: Zinc finger protein 280D

Regulation collected from pathway and interaction resources:
Signalling regulators without a cited paper, each activates ZNF280D: CLK2, WEE1 [Wang]
AR (Androgen receptor) regulates transcription of ZNF280D [HTRIdb; PMID 20610535]
E2F4 (Transcription factor E2F4) regulates transcription of ZNF280D [HTRIdb; PMID 17531812]
Binding partners, no direction known: CBX5 [HINT, HuRI; PMID 20562864]

Intercellular roles and location: intracellular